Gtsf1l, Gtsf2 mouse PMID:26930067
Organism: Mus musculus
Type: Gene Ontology causal activity model
Gene products: Gtsf1l, Gtsf2

Activities:
1. protein-containing complex binding, enabled by Gtsf1l [direct assay: PMID 26930067]
2. protein-containing complex binding, enabled by Gtsf2 [direct assay: PMID 26930067]